MNXR195760: juglone 3-hydroxylase

Reaction: 2 3,5-Dihydroxy-1,4-naphthoquinone + 2 H(+) = 2 juglone + O2
Mass and charge balanced.
EC numbers: 1.17.3.4 (juglone 3-hydroxylase)

The same reaction in each source database:
- ModelSEED rxn44251: O2 + 2 Juglone = 2 H+ + 2 3,5-Dihydroxy-1,4-naphthoquinone
